Complement activation and vasculopathy in coronavirus disease 2019 (COVID-19)
The case of complement activation in COVID-19 multiorgan impact. Marina Noris, et al. Kidney Int. 2020 Aug;98(2):314-322. PMC7246017, F3

Complement activation and vasculopathy in coronavirus disease 2019 (COVID-19). Severe acute respiratory syndrome coronavirus 2 (SARS-CoV-2) binds to angiotensin-converting enzyme 2 (ACE2) on endothelial cells and activates the complement lectin pathway first and then the classical pathway, leading to complement (C) 3b deposition. C3b formation fuels the alternative pathway and participates in the formation of the C5 convertases that cleave C5 into the terminal complement products C5a and C5b-9 (upper box). The terminal complement components promote vascular inflammation through multiple processes: the anaphylatoxin C5a recruits neutrophils (polymorphonuclear neutrophils [PMN]) and monocyte/macrophages. C5b-9 and C5a induce the release of interleukin (IL)-8 and monocyte chemoattractant protein (MCP-1) by endothelial cells and stimulates the expression of adhesion molecules (ICAM-1, E-selectin, VCAM-1) that favor recruitment, adhesion, and transendothelial migration of neutrophils and macrophages. Thereafter, infiltrating leukocytes release proteases, cytokines, and reactive oxygen species (ROS) that contribute to inflammation, subendothelial matrix disruption, and remodeling, causing vasculitis-like lesions. C5a and the membrane attack complex (MAC) also induce the exocytosis of P-selectin and von Willebrand factor (VWF) multimers from endothelial cells that promote platelet adhesion, and the shedding of thrombomodulin (TM) from the endothelial cell surface, which triggers the coagulation cascade. Finally, C5b-9 directly activates platelets, causing platelet aggregation and the release of procoagulant microparticles (PMP). The results of all these events are vascular injury and dysfunction, with extensive formation of blood clots.

Text mining of the figure suggests these Homo sapiens genes: C5, ACE2, ICAM1, VWF
